# serine/threonine/tyrosine-interacting-like protein 1
KEGG ortholog K18047
Symbol: STYXL1, DUSP24, MKSTYX

Genes in model organisms
Homo sapiens (human): STYXL1
